Complex: DRD3-MTNR1B complex
Species: Homo sapiens
Database: CORUM
Synonyms: DRD3-MT1 complex
Functions: G protein-coupled receptor signaling pathway; G protein-coupled dopamine receptor signaling pathway; melatonin receptor activity
Disease: Significant expression of D3R-MT1R (DRD3-MTNR1A) and D3R-MT1R was associated with normotensive conditions, whereas expression diminished in a cell model of hypertension. A clear trend of expression reduction was observed in samples from glaucoma cases. The trend was marked but no statistical analysis was possible as the number of available eyes was 2 (PMID: 31936298).
Cell line: HEK-293T cells; non-pigmented ciliary body epithelial cells
Purification: bioluminescence resonance energy transfer
Reference: PMID 31936298

Subunits (2):
- DRD3 (dopamine receptor D3): D(3) dopamine receptor
- MTNR1B (melatonin receptor 1B): Melatonin receptor type 1B
